CMP-3-deoxy-D-manno-octulosonate biosynthesis in Pseudomonas putida (strain ATCC 47054 / DSM 6125 / CFBP 8728 / NCIMB 11950 / KT2440)

Class: Nucleotide-sugar biosynthesis

Sub-pathway: CMP-3-deoxy-D-manno-octulosonate from 3-deoxy-D-manno-octulosonate and CTP
Step 1 of 1: 3-deoxy-manno-octulosonate cytidylyltransferase, gene kdsB (PP_1902), UniProt Q88LM7, EC 2.7.7.38
  3-deoxy-alpha-D-manno-oct-2-ulosonate + CTP = CMP-3-deoxy-beta-D-manno-octulosonate + diphosphate [RHEA:23448]
  Location: Cytoplasm
  Function: Activates KDO (a required 8-carbon sugar) for incorporation into bacterial lipopolysaccharide in Gram-negative bacteria.
  Evidence for the pathway: by sequence model
